laminin, beta 2
KEGG ortholog K06243
Symbol: LAMB2

[Pathways]
PI3K-Akt signaling pathway (map04151)
Focal adhesion (map04510)
ECM-receptor interaction (map04512)
Integrin signaling (map04518)
Toxoplasmosis (map05145)
Amoebiasis (map05146)
Human papillomavirus infection (map05165)
Pathways in cancer (map05200)
Small cell lung cancer (map05222)

[Diseases]
Pierson syndrome (H00576)
Nephrotic syndrome (H01657)

[Genes in model organisms]
Homo sapiens (human): LAMB2
Mus musculus (house mouse): Lamb2
Rattus norvegicus (rat): Lamb2
Danio rerio (zebrafish): lamb2, lamb2l

[References]
Wewer UM et al. Human beta 2 chain of laminin (formerly S chain): cDNA cloning, chromosomal localization, and expression in carcinomas. Genomics 24:243-52 (1994) PMID:7698745
Durbeej M. Laminins. Cell Tissue Res 339:259-68 (2010) doi:10.1007/s00441-009-0838-2
